Pathway figure: Comparative Transcriptome Analysis Points to the Biological Processes of Hybrid Incompatibility between Brassica napus and B. oleracea
Paper: Comparative Transcriptome Analysis Points to the Biological Processes of Hybrid Incompatibility between Brassica napus and B. oleracea. Fang Yue, et al. Plants (Basel). 2023 Jul;12(14):2622. PMC10384443, F4a

Caption: DEGs in the KEGG pathways of glyoxylate and dicarboxylate metabolism (A), and peroxidase (B) in AE8, compared to the parental line of B. napus. The grids of red and blue in the metabolic pathway indicate the enrichment of up-regulated and down-regulated DEGs, and the adjacent squares indicate the differentially expression genes. The color in the square represents expression changes based on the log2 fold. The full list of significantly enriched KEGG pathways for DEGs is given in .
